A biochemical reaction

## Equation
Loganin + [Reduced NADPH---hemoprotein reductase] + Oxygen <=> Secologanin + [Oxidized NADPH---hemoprotein reductase] + 2 H2O

## Compounds
  H2O (C00001, H2O)
  Oxygen (C00007, O2)
  Loganin (C01433, C17H26O10)
  Secologanin (C01852, C17H24O10)
  [Reduced NADPH---hemoprotein reductase] (C03024)
  [Oxidized NADPH---hemoprotein reductase] (C03161)

## Substrate-product pairs
  Loganin / Secologanin (RC00954)

## Pathways
  Monoterpenoid biosynthesis (map00902)
  Metabolic pathways (map01100)
  Biosynthesis of secondary metabolites (map01110)

Name of this reaction: loganin,[reduced NADPH---hemoprotein reductase]:oxygen oxidoreductase (ring-cleaving)
KEGG reaction R03555

## Enzymes
  secologanin synthase (EC 1.14.19.62)

## Orthologs
  secologanin synthase (CYP72A1, K13400)

## Cross-references
  RHEA: 20588
